2 UTP = 2',3'-c-di-UMP + 2 diphosphate
Rhea reaction RHEA:78003

Left side:
- 2 x UTP [UTP(4−)]: CHEBI:46398; formula C9H11N2O15P3, charge -4; SMILES O=c1ccn([C@@H]2O[C@H](COP(=O)([O-])OP(=O)([O-])OP(=O)([O-])[O-])[C@@H](O)[C@H]2O)c(=O)[nH]1
Right side:
- 2',3'-c-di-UMP [2'3'-cyclic di-UMP(2−)]: CHEBI:228233; formula C18H20N4O16P2, charge -2; SMILES O=c1ccn([C@@H]2O[C@@H]3COP(=O)([O-])O[C@@H]4[C@H](O)[C@@H](COP(=O)([O-])O[C@H]3[C@H]2O)O[C@H]4n2ccc(=O)[nH]c2=O)c(=O)[nH]1
- 2 x diphosphate [diphosphate(3−)]: CHEBI:33019; formula HO7P2, charge -3; SMILES O=P([O-])([O-])OP(=O)([O-])O
Reaction SMILES (left to right): O=C1C=CN([C@@H]2O[C@H](COP(=O)([O-])OP(=O)([O-])OP(=O)([O-])[O-])[C@@H](O)[C@H]2O)C(=O)N1.O=C1C=CN([C@@H]2O[C@H](COP(=O)([O-])OP(=O)([O-])OP(=O)([O-])[O-])[C@@H](O)[C@H]2O)C(=O)N1>>O=C1C=CN([C@@H]2O[C@@H]3COP(=O)([O-])O[C@@H]4[C@H](O)[C@@H](COP(=O)([O-])O[C@H]3[C@H]2O)O[C@H]4N2C=CC(=O)NC2=O)C(=O)N1.O=P([O-])([O-])OP(=O)([O-])O.O=P([O-])([O-])OP(=O)([O-])O
Status: approved, chemically balanced.

Enzymes curated in Swiss-Prot (1 proteins, 1 organisms):
- Enterococcus faecalis (strain EnGen0062 / B16457): cdnE, Cyclic dipyrimidine nucleotide synthase CdnE (P0DX98; physiological direction left-to-right; curator inference; PMID:37604815)

Literature: PMID:37604815
